Reactions of EC class 7.2.1 outside named pathways (BKMS-react)

1. ascorbate[side 1] + Fe(III)[side 2] = monodehydroascorbate[side 1] + Fe(II)[side 2]
   enzyme: ascorbate ferrireductase (transmembrane) (EC 7.2.1.3)
   note: natural substrates
   ids: MetaCyc RXN-15598; BRENDA BR36755
2. NADH + H+ + ubiquinone + n Na+[side 1] = NAD+ + ubiquinol + n Na+[side 2]
   enzyme: NADH:ubiquinone reductase (Na+-transporting) (EC 7.2.1.1)
   note: natural substrates
   ids: MetaCyc TRANS-RXN-214; BRENDA BR49512
3. 2 reduced ferredoxin + NAD+ + H+ + Na+in = 2 oxidized ferredoxin + NADH + Na+out
   enzyme: ferredoxin-NAD+ oxidoreductase (Na+-transporting) (EC 7.2.1.2)
   note: natural substrates, generic, protein
   ids: MetaCyc TRANS-RXN-276; BRENDA BR51396,BS431282
4. L-ascorbate + ferricytochrome b5 = monodehydroascorbate + ferrocytochrome b5 + H+
   enzyme: ascorbate ferrireductase (transmembrane) (EC 7.2.1.3)
   note: natural substrates, protein
   ids: KEGG R03147; BRENDA BS451177
5. Na+ + menaquinone + NADH + H+ = Na+ + menaquinol + NAD+
   enzyme: NADH:ubiquinone reductase (Na+-transporting) (EC 7.2.1.1)
   note: natural substrates
   ids: MetaCyc RXN-22450
6. NADH + ubiquinone-9 = NAD+ + ubiquinol-9
   enzyme: NADH:ubiquinone reductase (Na+-transporting) (EC 7.2.1.1)
   note: natural substrates
   ids: BRENDA BS259444
7. NADH + ubiquinone-10 = NAD+ + ubiquinol-10
   enzyme: NADH:ubiquinone reductase (Na+-transporting) (EC 7.2.1.1)
   note: natural substrates
   ids: BRENDA BS259445
8. 2 reduced ferredoxin iron-sulfur cluster + NAD+ + H+ + Na+/in = 2 oxidized ferredoxin iron-sulfur cluster + NADH + Na+/out
   enzyme: ferredoxin-NAD+ oxidoreductase (Na+-transporting) (EC 7.2.1.2)
   note: natural substrates, generic
   ids: BRENDA BS430820
9. 2 reduced ferredoxin [iron-sulfur] cluster + methanophenazine + Na+[side 1] = 2 oxidized ferredoxin [iron-sulfur] cluster + reduced methanophenazine + Na+[side 2]
   enzyme: ferredoxin-NAD+ oxidoreductase (Na+-transporting) (EC 7.2.1.2)
   note: natural substrates, generic
   ids: BRENDA BS432575
10. thio-NADH + H+ + ubiquinone + 2 Na+/in = thio-NAD+ + ubiquinol + 2 Na+/out
   enzyme: NADH:ubiquinone reductase (Na+-transporting) (EC 7.2.1.1)
   note: natural substrates
   ids: BRENDA BS413621
11. deamino-NADH + H+ + ubiquinone + 2 Na+/in = deamino-NAD+ + ubiquinol + 2 Na+/out
   enzyme: NADH:ubiquinone reductase (Na+-transporting) (EC 7.2.1.1)
   note: natural substrates
   ids: BRENDA BS413348
12. L-(+)-ascorbate + ferricytochrome b5 = monodehydro-L(+)-ascorbate + ferrocytochrome b5
   enzyme: ascorbate ferrireductase (transmembrane) (EC 7.2.1.3)
   note: natural substrates
   ids: BRENDA BS370117